Organism: Synechococcus elongatus (strain ATCC 33912 / PCC 7942 / FACHB-805) (Anacystis nidulans R2)

Sub-pathway: N-acetyl-alpha-D-glucosamine 1-phosphate from alpha-D-glucosamine 6-phosphate (route II)
Step 2 of 2: Bifunctional protein GlmU, gene glmU (Synpcc7942_0288), UniProt Q31RJ9, EC 2.7.7.23, 2.3.1.157
  alpha-D-glucosamine 1-phosphate + acetyl-CoA = N-acetyl-alpha-D-glucosamine 1-phosphate + CoA + H(+) [RHEA:13725]
  N-acetyl-alpha-D-glucosamine 1-phosphate + UTP + H(+) = UDP-N-acetyl-alpha-D-glucosamine + diphosphate [RHEA:13509]
  Cofactors: Mg(2+)
  Location: Cytoplasm
  Function: Catalyzes the last two sequential reactions in the de novo biosynthetic pathway for UDP-N-acetylglucosamine (UDP-GlcNAc). The C-terminal domain catalyzes the transfer of acetyl group from acetyl coenzyme A to glucosamine-1-phosphate (GlcN-1-P) to produce N-acetylglucosamine-1-phosphate (GlcNAc-1-P), which is converted into UDP-GlcNAc by the transfer of uridine 5-monophosphate (from uridine 5-triphosphate), a reaction catalyzed by the N-terminal domain.
  Evidence for the pathway: by sequence model

Sub-pathway: UDP-N-acetyl-alpha-D-glucosamine from N-acetyl-alpha-D-glucosamine 1-phosphate
Step 1 of 1: Bifunctional protein GlmU, gene glmU (Synpcc7942_0288), UniProt Q31RJ9, EC 2.7.7.23, 2.3.1.157
  alpha-D-glucosamine 1-phosphate + acetyl-CoA = N-acetyl-alpha-D-glucosamine 1-phosphate + CoA + H(+) [RHEA:13725]
  N-acetyl-alpha-D-glucosamine 1-phosphate + UTP + H(+) = UDP-N-acetyl-alpha-D-glucosamine + diphosphate [RHEA:13509]
  Cofactors: Mg(2+)
  Location: Cytoplasm
  Evidence for the pathway: by sequence model

Pathway: UDP-N-acetyl-alpha-D-glucosamine biosynthesis (nucleotide-sugar biosynthesis) in Synechococcus elongatus (strain ATCC 33912 / PCC 7942 / FACHB-805) (Anacystis nidulans R2).
